Cholinephosphotransferase 1 (gene CHPT1, UniProt Q1LZE6, BMDBP00390)

Organism: Bos taurus
Type: enzyme
EC: 2.7.8.2
General function: Lipid transport and metabolism
Specific function: Catalyzes phosphatidylcholine biosynthesis from CDP-choline. It thereby plays a central role in the formation and maintenance of vesicular membranes (By similarity).

Reactions:
Citicoline => PC(16:0/16:0) + DG(16:0/16:0/0:0)

Associated metabolites:
Magnesium; Manganese; Citicoline; CDP

Pathways:
Phosphatidylcholine Biosynthesis (SMP0072037); Phosphatidylcholine from phosphocholine: step 2/2; Phospholipid Biosynthesis (SMP0087228); Phospholipid metabolism; Plasmalogen Synthesis (SMP0087264)